IL12RB1+IL12RB2
Organism: Homo sapiens
Identifier: complex of P42701_Q99665

Regulation collected from pathway and interaction resources:
1. IL12B (Interleukin-12 subunit beta) activates IL12RB1+IL12RB2 [DLRP, HPMR, KEGG-MEDICUS; PMID 11086056, 11940489, 26918147, 7527811, 7843232]
2. IL12A+IL12B complex acts on IL12RB1+IL12RB2 [CellChatDB, CellPhoneDB, ICELLNET; PMID 26918147, 9143707]
3. Signalling regulators without a cited paper, each activates IL12RB1+IL12RB2: IL12A, IL23A [KEGG-MEDICUS]

Intercellular roles and location: cell surface, extracellular, plasma membrane, plasma membrane transmembrane, receptor, transmembrane